N-methylmesoporphyrin IX
Homo sapiens, Comparative Toxicogenomics Database, MeSH C065420

Effects on cell and tissue processes:
- N-methylmesoporphyrin IX promotes the reaction [Temozolomide results in increased apoptotic process], in Neuroglia, Cell Line, Tumor (PMID 20870728)
- N-methylmesoporphyrin IX affects electron transport chain, in Neuroglia, Cell Line, Tumor (PMID 20870728)
